Pathway figure: Schematic represents various signaling pathways that occur within tumor cells, which allow for cell growth, proliferation, and invasion
Paper: A Review of Promising Natural Chemopreventive Agents for Head and Neck Cancer. Kyle Crooker, et al. Cancer Prev Res (Phila). 2018 Aug;11(8):441-450. PMC6072563, F1
Candidate Homo sapiens genes, from OCR of the figure and alias matching: EGFR, JAK1, STAT3, CDK6, CDK4

Caption: The schematic represents various signaling pathways that occur within tumor cells, which allow for cell growth, proliferation, and invasion. The arrows between the signaling molecules represent progressions in the pathway. For example, IGFR signals through the JAK/STAT3 pathway to allow for cell proliferation. The natural compounds discussed can promote cell apoptosis (Luteolin, Resveratrol) and/or inhibit cell growth, proliferation, and invasion (Luteolin, Resveratrol, Genistein, GTE, Curcumin, ITCs, Lycopene). IGFR = Insulin-like growth factor 1 receptor; JAK1 = Janus kinase 1; STAT3 = signal transducer and activator of transcription 3; EGFR = epidermal growth factor receptor; PI3K = phosphatidylinositol-4,5-bisphosphate 3-kinase; AKT = protein kinase B; NF-κB = nuclear factor kappa-light-chain-enhancer of activated B cells; VEGFR = receptors for vascular endothelial growth factors ; MAPK = mitogen-activated protein kinases; VEGF = vascular endothelial growth factor; p53 = tumor protein p53; p21 = cyclin-dependent kinase inhibitor 1; CDK4/6 = cyclin-dependent kinase 4/6; Rb = retinoblastoma protein; E2F = transcription factor coder for eukaryotes; MMPS = matrix metalloproteinases.
